Target: FZD8+LRP6
Organism: Homo sapiens
Identifier: complex of O75581_Q9H461

Regulation collected from pathway and interaction resources:
- WNT3 (Proto-oncogene Wnt-3) acts on FZD8+LRP6 [CellChatDB, CellPhoneDB, HPMR, ICELLNET; PMID 15454084, 18528331, 23209147, 28733458]
- WNT1 (Proto-oncogene Wnt-1) acts on FZD8+LRP6 [CellChatDB, CellPhoneDB, HPMR, ICELLNET; PMID 15454084, 23209147, 28733458]
- WNT3A (Protein Wnt-3a) acts on FZD8+LRP6 [CellChatDB, CellPhoneDB, Cellinker, ICELLNET; PMID 23209147, 24032637, 35303793]
- WNT10A (Protein Wnt-10a) acts on FZD8+LRP6 [CellChatDB, CellPhoneDB, Cellinker, ICELLNET; PMID 23209147, 28733458]
- WNT7A (Protein Wnt-7a) acts on FZD8+LRP6 [CellChatDB, CellPhoneDB, Cellinker, ICELLNET; PMID 23209147, 28733458]
- WNT7B (Protein Wnt-7b) acts on FZD8+LRP6 [CellChatDB, CellPhoneDB, Cellinker, ICELLNET; PMID 23209147, 28733458]
- WNT8A (Protein Wnt-8a) acts on FZD8+LRP6 [CellChatDB, CellPhoneDB, Cellinker, ICELLNET; PMID 23209147, 28733458]
- WNT8B (Protein Wnt-8b) acts on FZD8+LRP6 [CellChatDB, CellPhoneDB, Cellinker, ICELLNET; PMID 23209147, 28733458]
- WNT9A (Protein Wnt-9a) acts on FZD8+LRP6 [CellChatDB, CellPhoneDB, Cellinker, ICELLNET; PMID 23209147, 28733458]
- WNT9B (Protein Wnt-9b) acts on FZD8+LRP6 [CellChatDB, CellPhoneDB, Cellinker, ICELLNET; PMID 23209147, 28733458]
- WNT10B (Protein Wnt-10b) acts on FZD8+LRP6 [CellChatDB, Cellinker; PMID 23209147]
- WNT16 (Protein Wnt-16) acts on FZD8+LRP6 [CellChatDB, CellPhoneDB, Cellinker; PMID 23209147]
- WNT2 (Protein Wnt-2) acts on FZD8+LRP6 [CellChatDB, CellPhoneDB, Cellinker; PMID 23209147]
- WNT2B (Protein Wnt-2b) acts on FZD8+LRP6 [CellChatDB, CellPhoneDB, Cellinker; PMID 23209147]
- WNT4 (Protein Wnt-4) acts on FZD8+LRP6 [CellChatDB, CellPhoneDB, Cellinker; PMID 23209147]
- WNT5B (Protein Wnt-5b) acts on FZD8+LRP6 [CellPhoneDB, ICELLNET; PMID 26849959]
- WNT6 (Protein Wnt-6) acts on FZD8+LRP6 [CellChatDB, CellPhoneDB, Cellinker; PMID 23209147]
- Signalling regulators without a cited paper, each inhibits FZD8+LRP6: APCDD1, RNF43, ZNRF3 [CellChatDB-cofactors]
- Signalling regulators without a cited paper, each activates FZD8+LRP6: BAMBI [CellChatDB-cofactors]

Intercellular roles and location: cell surface, cell surface ligand, plasma membrane, receptor, transmembrane